# L19_leader regulon

Organism: Streptococcus thermophilus CNRZ1066
Source: RegPrecise 3
Regulator type: RNA regulatory element
Size: 1 genes in 1 operons
Method: comparative genomics reconstruction; positions are relative to the first gene's start codon

Regulated operons:
Operon rplS
  Element: ACGGCTAATCCGCTG... at -62 (score 28.2)
  rplS (str1179): LSU ribosomal protein L19p

Biological process: Ribosome biogenesis
Regulator family: RF00556
Regulog: L19_leader - Streptococcaceae
